Pathway figure: Schematic diagram of molecular interactions stimulated by HMW-HA
Paper: Involvement of the MEKK1 Signaling Pathway in the Regulation of Epicardial Cell Behavior by Hyaluronan. Evisabel A. Craig, et al. Cell Signal. ;22(6):968-976. PMC2846756, Fig. 7
Automatic matches of the figure's words to Homo sapiens gene names (unchecked): MAP3K1, RELA, CD44, MAPK1, SNAI2, RELB, REL, MAPK3, NFKB1, NFKB2

Caption: A schematic diagram of molecular interactions stimulated by HMW-HA . We propose that HMW-HA activates two distinct signaling cascades, one ERK-dependent and another NFκB-dependent, which lead to the induction of differentiation and invasion in epicardial cells. CD44 and MEKK1 are important for the activation of both cascades, although HMW-HA may also activate ERK1/2 via other mechanisms.
